Pathway figure: Schematic diagram summarizing factors influencing the signaling efficacy of the TLR2/1-VDR pathway in response to TLR2/1 elicitation
Paper: Methylation of the Vitamin D Receptor (VDR) Gene, Together with Genetic Variation, Race, and Environment Influence the Signaling Efficacy of the Toll-Like Receptor 2/1-VDR Pathway. Vanessa Meyer, et al. Front Immunol. 2017;8:1048. PMC5603903, Figure 8
Candidate Homo sapiens genes, from OCR of the figure and alias matching: PAM, CSK, DBP, PTH, TIRAP, VDR

Caption: A schematic diagram summarizing factors influencing the signaling efficacy of the TLR2/1-VDR pathway in response to TLR2/1 elicitation. Pam3CSK4 (Pam3CysSerLys4), a synthetic tripalmitoylated lipopeptide, mimics the acylated amino terminus of bacterial lipoproteins and is recognized by TLR2, cooperating with TLR1 to induce signaling that activates the pro-inflammatory transcription factor NF-κB, inducing CYP27B1 and VDR. Factors found to influence VDR expression are indicated in red. UVI correlated with 25(OH)D3, known to autoregulate VDR. Individuals who responded with an above average level of VDR protein upon TLR2/1 elicitation were hypermethylated at CGI 1066 (CpG 1 and 3) and CGI 1062 (CpG 3), while hypomethylated at CGI 1061 (CpG 9) and CGI 1060 (CpG 1–4). With in vitro 1,25(OH)2D3 supplementation CGI 1062 CpG 3 was slightly less discriminatory upon TLR2/1 elicitation, but remained a significant variable to discriminate above/below average VDR protein level. However, with supplementation the population clustered by race and all genetic variants indicated (TLR1 SNP I602S, TIRAP SNP S180L, and VDR SNPs BsmI, ApaI, and TaqI, see Table ), compared to clustering by vitamin D status and TaqI alone, without supplementation. Methylation at CpG 6 of CGI 1060 (dictated by TaqI, with which it overlaps) together with UVI and circulating 25(OH)D3, significantly discriminated a 1.2-1.5-fold change in VDR mRNA with supplement or elicitation. Abbreviations: CAMP, cathelicidin antimicrobial peptide; CGI, CpG island; CpG, cytosine-phosphate-guanine dinucleotide; CYP, cytochrome P-450 enzyme; CYP24A1, 25-hydroxyvitamin D3-24-hydroxylase; D2, ergocalciferol; D3, cholecalciferol; DBP, vitamin D binding protein; GC, group component or gene encoding DBP; hCAP-18, human cathelicidin antimicrobial peptide 18; LL-37, cathelicidin antimicrobial peptide fragment; 1,25(OH)2D3 1,25-dihydroxycholecalciferol; 25(OH)D3, 25-hydroxycholecalciferol; NF-κB, nuclear factor kappa B; Pam3CSK4, synthetic tripalmitoylated lipohexapeptide, PTH parathyroid hormone; RXR retinoid X receptor; TIRAP, TIR, toll-interleukin 1 receptor domain-containing adaptor protein; TLR, toll-like receptor; UVB, ultraviolet B rays; UVI, ultraviolet index; VDR, vitamin D receptor gene; VDR, vitamin D receptor protein; VDRE, vitamin D receptor element.
